# ATP-dependent 6-phosphofructokinase (gene PFKA, UniProt Q1JBF7, HMDBP13009); also called ATP-PFK, Phosphofructokinase, Phosphohexokinase

Organism: Streptococcus pyogenes MGAS2096
EC: 2.7.1.11
Specific function: Catalyzes the phosphorylation of D-fructose 6-phosphate to fructose 1,6-bisphosphate by ATP, the first committing step of glycolysis.
Domains: PFK (PF00365)

## Pathways
Biosynthesis of amino acids (map01230); Biosynthesis of secondary metabolites (map01110); Carbon metabolism (map01200); Fructose and mannose metabolism (map00051); Galactose metabolism (map00052); glycolysis; Glycolysis / Gluconeogenesis (map00010); Methane metabolism (map00680); Microbial metabolism in diverse environments (map01120); Pentose phosphate pathway (map00030); RNA degradation (map03018)

## Gene Ontology
Biological process: fructose 6-phosphate metabolic process
Cellular component: cytoplasm
Molecular function: 6-phosphofructokinase activity; ATP binding; metal ion binding

## References
PMID 16636287